APOL4
Organism: Homo sapiens
Identifier: Q9BPW4
Protein name: Apolipoprotein L4

Regulation collected from pathway and interaction resources:
- STAT1 (Signal transducer and activator of transcription 1-alpha/beta) regulates transcription of APOL4 [ARACNe-GTEx, ENCODE-proximal, ORegAnno, PAZAR, DoRothEA confidence A; PMID 22951020]

Intercellular roles and location: ecm, extracellular, intracellular, secreted, transmembrane